5-Hydroxybenzimidazolylcobamide (cpd02509) in ModelSEED biochemistry

formula C60H84CoN13O15P-3, charge -3, mass 1306.0; SMILES CC1=C2[N]3[C@@H]4[C@H](CC(N)=O)[C@@]2(C)CCC(=O)NC[C@@H](C)OP(=O)([O-])O[C@H]2[C@@H](O)[C@H](O[C@@H]2CO)n2c[n+](c5cc(O)ccc52)[Co-4]325<-[N]3=C1[C@@H](CCC(N)=O)C(C)(C)C3=CC1=[N]->2C(=C(C)C2=[N+]5[C@]4(C)[C@@](C)(CC(N)=O)[C@@H]2CCC(N)=O)[C@@](C)(CC(N)=O)[C@@H]1CCC(N)=O; InChIKey CZOAGDFHXVBGHF-NCVPRIERSA-N

Synonyms: 5-Hydroxybenzimidazolylcob(I)amide; 5-hydroxybenzimidazolyl cobamide; 5-hydroxybenzimidazolylcob(I)amide; Coalpha-[alpha-(5-hydroxybenzimidazolyl)]-cob(I)amide; Coalpha-[alpha-(5-hydroxybenzimidazolyl)]-cob(I)amide-[MtrA protein]; Coalpha-[alpha-(5-hydroxybenzimidazolyl)]-cobamide; cobalamin-HBI

KEGG C04054; MetaCyc 5OH-benzimidazolyl-cob-MtrA, CPD-7162; ChEBI 60494

Formed in:
- Homocysteine + Co-Methyl-Co-5-hydroxybenzimidazolylcob(I)amide <=> L-Methionine + H+ + 5-Hydroxybenzimidazolylcobamide (rxn58598)
Consumed in:
- H+ + Methanol + 5-Hydroxybenzimidazolylcobamide => H2O + Co-Methyl-Co-5-hydroxybenzimidazolylcob(I)amide (rxn03044, EC 2.1.1.90)